Organism: Homo sapiens

Regulation collected from pathway and interaction resources:
1. Binding partners, no direction known: SMAD9 [HPRD, SPIKE; PMID 15231748]; TTF2 [HINT, HPRD, Lit-BM-17; PMID 12927788, 33961781, 26186194]; UCHL3 [HINT, IntAct; PMID 19615732, 33961781]

Intercellular roles and location: intracellular

Target: CLPB
Identifier: Q9H078
Protein name: Mitochondrial disaggregase